D-Man-alpha-(1->3)-D-Glc-beta-(1->4)-D-Glc-alpha-1-diphospho-ditrans,octacis-undecaprenol (cpd21097) in ModelSEED biochemistry

formula C73H120O22P2, charge -2, mass 1412.0; SMILES CC(C)=CCC/C(C)=C/CC/C(C)=C/CC/C(C)=C\CC/C(C)=C\CC/C(C)=C\CC/C(C)=C\CC/C(C)=C\CC/C(C)=C\CC/C(C)=C\CC/C(C)=C\COP(=O)([O-])OP(=O)([O-])O[C@H]1O[C@H](CO)[C@@H](O[C@@H]2O[C@H](CO)[C@@H](O)[C@H](O[C@H]3O[C@H](CO)[C@@H](O)[C@H](O)[C@@H]3O)[C@H]2O)[C@H](O)[C@H]1O; InChIKey USQFNTGHPUIHAS-KQIVHAJBSA-L

Synonyms: alpha-D-Man-(1->3)-beta-D-Glc-(1->4)-alpha-D-Glc-1-di-trans,octa-cis-undecaprenyl diphosphate

KEGG C19855; ChEBI 61252

Formed in:
- GDP-mannose + D-Glc-beta-(1->4)-Glc-alpha-1-diphospho-ditrans,octacis-undecaprenol <=> GDP + H+ + D-Man-alpha-(1->3)-D-Glc-beta-(1->4)-D-Glc-alpha-1-diphospho-ditrans,octacis-undecaprenol (rxn16581, EC 2.4.1.252)
Consumed in:
- UDPglucuronate + D-Man-alpha-(1->3)-D-Glc-beta-(1->4)-D-Glc-alpha-1-diphospho-ditrans,octacis-undecaprenol <=> UDP + H+ + D-GlcA-beta-(1->2)-D-Man-alpha-(1->3)-D-Glc-beta-(1->4)-D-Glc-alpha-1-diphospho-ditrans,octacis-undecaprenol (rxn16580, EC 2.4.1.264)